Pathway figure: Immune Sensing Mechanisms that Discriminate Self from Altered Self and Foreign Nucleic Acids
Paper: Immune Sensing Mechanisms that Discriminate Self from Altered Self and Foreign Nucleic Acids. Eva Bartok, et al. Immunity. 2020 Jul 14;53(1):54-77. PMC7359798, F3
Possible Homo sapiens genes, matched automatically to the figure's text: DNASE2, TLR9, PLD3, PLD4, MAVS, SAMHD1, MYD88, AIM2, TRAF6, TASL, TREX1, IRF7, IRF5, G3BP1, IL16, ZCCHC3, CGAS, HMGB1, NONO, APOBEC3F, APEH, TFAM, IFI16, NLRP3, TBK1, RAD50, IRF3, CARD9, BCL10

Caption: DNA Sensing and ResponseNon-comprehensive overview of the most relevant DNA-sensing receptors at the relevant localization, their downstream signaling molecules, and the functional outcome and secondary consequences as applicable (e.g., STING sensing of cGAS product 2′3′cGAMP). DNA-sensing receptors are in gray, signaling molecules in yellow, nucleases in green, and inflammasome pathways is purple. The signaling competent form of TLR9 is exclusively localized to the endolysosome and preferentially detects ssDNA containing unmethylated cytosine-phosphate-guanine (CpG) motifs which are less frequent in eukaryotic self DNA compared to bacterial DNA. TLR9 has two binding sites, one site binding ssDNA with an unmethylated CpG motif and the second site binding short ssDNA carrying a 5′ hydroxyl, both cooperatively promoting TLR9 dimerization and signaling, including the recently identified signaling component TASL linking signaling to downstream IRF5. TLR9 ligands in the endolysosome are tightly regulated by endolysosomal DNase II, PLD3, and PLD4 which coordinately degrade single- and double-stranded DNA. Cytosolic DNA sensing includes the RNA sensor RIG-I which detects RNA transcribed from poly(dA:dT) by pol III. The cGAMP synthase (cGAS)/Stimulator of Interferon Genes (STING) pathway is the principle cytosolic dsDNA sensor pathway, activating a type-I IFN response, and via STING a NLRP3 dependent inflammasome response. Availability of cytosolic DNA for this pathway is regulated by DNase III (TREX1). Accessory proteins for cGAS are HMGB1, the GTPase-activating protein SH3 domain-binding protein 1 (G3BP1), TFAM, and CCHC-type zinc-finger protein 3 (ZCCHC3) which bind, bend, and stabilize dsDNA in a manner amenable to the nucleation of cGAS dimers along the dsDNA strand. cGAS is also localized in the nucleus where it senses foreign but not self DNA. Here, non-POU domain-containing octamer binding protein (NONO), but also HMGB1 and TFAM, assist in binding of DNA to cGAS. IFI16 is a nuclear restriction factor, binding, and silencing viral or transfected DNA. The DNA damage protein RAD50 upon stimulation with dsDNA induces proIL1β via the CARD9-BCL10 pathway. In the human system, a STING-independent DNA sensing pathway via the DNA damage response protein DNA-dependent protein kinase (DNA-PK) senses linear DNA, and signals via IRF3/IRF7 and HSPA8/HSC70. Absent in Melanoma (AIM2) is the principle cytosolic dsDNA sensor responsible for inflammasome activation. Several family members of the Apolipoprotein B editing complex (APOBEC) act as restriction factors by performing C-to-U editing on first(minus) strand cDNA, resulting in G-to-A mutations in the plus strand. The sterile alpha-motif (SAM) and histidine-aspartate (HD) domain-containing protein 1 (SAMHD1) is a deoxynucleoside triphosphate (dNTP) triphosphohydrolase removing tripolyphosphate moieties from dNTPs thereby reducing the intracellular dNTP concentration and inhibiting reverse transcription.
